Regulon: Zur regulon
Organism: Rhodobacter sphaeroides 2.4.1
Source: RegPrecise 3
Regulator type: Transcription factor
Regulation mode: repressor
Size: 5 genes in 3 operons
Method: comparative genomics reconstruction; positions are relative to the first gene's start codon
Biological process: Zinc homeostasis
Effector: Zinc ion, (Zn2+)
Regulator family: FUR
Regulator locus tag: RSP_3569
Regulog: Zur - Rhodobacterales

Regulated operons:
- zinT. Site: GATATGTAATAACATATCATATA at -62 (score 5.9). Genes: zinT (RSP_3117): Candidate zinc-binding lipoprotein ZinT.
- znuA. Site: GACGCGTTATGATATAACGTAAT at -55 (score 5.4). Genes: znuA (RSP_3571): Zinc ABC transporter, periplasmic-binding protein ZnuA.
- zur-znuC-znuB. Site: ATTACGTTATATCATAACGCGTC at -24 (score 5.7). Genes: zur (RSP_3569): Zinc uptake regulation protein Zur; znuC (RSP_3568): Zinc ABC transporter, ATP-binding protein ZnuC; znuB (RSP_3567): Zinc ABC transporter, inner membrane permease protein ZnuB.
